Menaquinone biosynthesis in Vibrio atlanticus (strain LGP32) (Vibrio splendidus (strain Mel32))

Class: Quinol/quinone metabolism

Member: 2-succinyl-5-enolpyruvyl-6-hydroxy-3-cyclohexene-1-carboxylate synthase, gene menD (VS_2191), UniProt B7VHY7, EC 2.2.1.9
  isochorismate + 2-oxoglutarate + H(+) = 5-enolpyruvoyl-6-hydroxy-2-succinyl-cyclohex-3-ene-1-carboxylate + CO2 [RHEA:25593]
  Cofactors: Mg(2+), Mn(2+), thiamine diphosphate
  Function: Catalyzes the thiamine diphosphate-dependent decarboxylation of 2-oxoglutarate and the subsequent addition of the resulting succinic semialdehyde-thiamine pyrophosphate anion to isochorismate to yield 2-succinyl-5-enolpyruvyl-6-hydroxy-3-cyclohexene-1-carboxylate (SEPHCHC).
  Evidence for the pathway: by sequence model
